Probable glutamate--tRNA ligase, mitochondrial (RE18828p, GluRS-m, UniProt Q8MZ14)

Organism: not recorded

Reactions catalysed:
Oxoglutaric acid + Adenosine triphosphate + tRNA(Glu) => L-Glutamyl-tRNA(Glu) + Adenosine monophosphate + Pyrophosphate